Organism: Shewanella sp. (strain W3-18-1)

Sub-pathway: S-adenosyl-L-methionine from L-methionine
Step 1 of 1: S-adenosylmethionine synthase, gene metK (Sputw3181_3302), UniProt A1RN71, EC 2.5.1.6
  L-methionine + ATP + H2O = S-adenosyl-L-methionine + phosphate + diphosphate [RHEA:21080]
  Cofactors: Mg(2+), K(+)
  Location: Cytoplasm
  Evidence for the pathway: by sequence model

Pathway: S-adenosyl-L-methionine biosynthesis (amino-acid biosynthesis) in Shewanella sp. (strain W3-18-1).
